Possible Homo sapiens genes, matched automatically to the figure's text: IMP3, IGF2BP3, BPNT2, SPPL2A, VEGFA, KDR, FLT1, FLT4

Caption: IMP3 regulates re‐endothelialization after vascular injury. The vascular endothelium is denudated after the right carotid artery wire injury surgery. IMP3 could directly bind to VEGF mRNA whilst increasing VEGF mRNA stability, which in turn regulates endothelial cell functions through the activation of VEGF/PI3K/Akt signalling pathway. Overexpression of IMP3 promotes ECs proliferation within the lesion area, enhances ECs migration from adjacent lesion site and inhibits EC apoptosis. Collectively, IMP3 could contribute to accelerated re‐endothelialization as well as reduced intimal hyperplasia
Paper: IMP3 promotes re‐endothelialization after arterial injury via increasing stability of VEGF mRNAhv. Xinmiao Zhou, et al. J Cell Mol Med. 2022 Apr;26(7):2023-2037. PMC8980943, F7
Pathway figure: IMP3 promotes re‐endothelialization after arterial injury via increasing stability of VEGF mRNAhv
